Reaction: alpha-ribazole (MNXM729592) [side 1] = alpha-ribazole (MNXM729592) [side 2]
Mass and charge balanced. Transport between compartments.

The same reaction in each source database:
- BiGG: N1-(alpha-D-ribosyl)-5,6-dimethylbenzimidazole [model boundary] = N1-(alpha-D-ribosyl)-5,6-dimethylbenzimidazole [cytosol]
- ModelSEED: alpha-Ribazole [outside] = alpha-Ribazole [inside]

Names: Rdmbzi sink reaction

Source identifiers: BiGG SK_rdmbzi_c, ModelSEED rxn45366
MetaNetX MNXR143393
